Pathway figure: Recent Development of the Molecular and Cellular Mechanisms of Hydrogen Sulfide Gasotransmitter
Paper: Recent Development of the Molecular and Cellular Mechanisms of Hydrogen Sulfide Gasotransmitter. Jianyun Liu, et al. Antioxidants (Basel). 2022 Sep;11(9):1788. PMC9495975, F3

Caption: The PI3K/Akt signaling pathway. H2S donors (GYY4137 and NaHS) increase Akt activation, as shown in red font, arrow and lines [,,,,,,,]. Created with BioRender.com.
